Reaction: NAD+ + H2O + Methylglyoxal <-> Pyruvate + NADH + H+ (SABIO-RK)

Capra hircus: 2-oxoaldehyde dehydrogenase (NAD+) (EC 1.2.1.23).
  - Methylglyoxal + NAD+ + H2O => Pyruvate + NADH + H+; rate law Michaelis-Menten; pH 8.6; Vmax 0.0003067 katal g^-1, concentration(NAD+) 0.0005 M, Km(Methylglyoxal) 0.0017 M
  - Methylglyoxal + H2O + NAD+ => Pyruvate + NADH + H+; rate law Michaelis-Menten; pH 8.6; Vmax 0.0003067 katal g^-1, concentration(Methylglyoxal) 0.004 M, Km(NAD+) 0.00019 M
Capra hircus: 2-oxoaldehyde dehydrogenase (NAD+) (EC 1.2.1.23). Source: On the interaction of nucleotides and glycolytic intermediates with NAD-linked alpha-ketoaldehyde dehydrogenase (PMID 7107626).
  - Methylglyoxal + H2O + NAD+ => Pyruvate + NADH + H+; tissue liver; inhibited by NADP+
Escherichia coli: aminobutyraldehyde dehydrogenase (EC 1.2.1.19), patD (P77674). Source: Crystal structure and kinetics identify Escherichia coli YdcW gene product as a medium-chain aldehyde dehydrogenase (PMID 15381418).
  - NAD+ + H2O + Methylglyoxal => H+ + NADH + Pyruvate; recombinant; pH 7.7, 22 °C; Vmax/Km(Methylglyoxal) 13.33 M^-1 s^-1, concentration(NAD+) 0.0005 M, concentration(Methylglyoxal) 0 to 0.1 M, concentration(unknown compound) 5e-07 to 1e-06 M, Km(Methylglyoxal) 0.0025 ± 0.0028 M, Vmax 0.03333 ± 0.01 s^-1
Escherichia coli: lactaldehyde dehydrogenase (EC 1.2.1.22), aldA (P25553). Source: Involvement of lactaldehyde dehydrogenase in several metabolic pathways of Escherichia coli K12 (PMID 3308886).
  - NAD+ + Methylglyoxal + H2O => Pyruvate + NADH + H+; rate law Michaelis-Menten; pH 9.5, 25 °C; Vmax/Km(Methylglyoxal) 0.04167 l g^-1 s^-1, concentration(Methylglyoxal) 0.0005 to 0.002 M, concentration(NAD+) 0.0025 M, Km(Methylglyoxal) 0.001 M, Vmax 4.167e-05 mol s^-1 g^-1
Ovis aries: 2-oxoaldehyde dehydrogenase (NAD+) (EC 1.2.1.23). Source: Alpha-keto aldehyde dehydrogenase, an enzyme that catalyzes the enzymic oxidation of methylglyoxal to pyruvate (PMID 4383524).
  - Methylglyoxal + H2O + NAD+ => H+ + NADH + Pyruvate; tissue liver; rate law Michaelis-Menten; pH 8.5, 30 °C; Km(Methylglyoxal) 0.0009 to 0.0045 M, concentration(Methylglyoxal) 0 to 0.005 M, concentration(NAD+) 0.00054 M, Vmax 9.517e-06 mol s^-1 g^-1, concentration(unknown compound) 0.012 mg/ml
  - Methylglyoxal + H2O + NAD+ => Pyruvate + NADH + H+; tissue liver; rate law Michaelis-Menten; pH 8.5, 30 °C; Km(NAD+) 0.00013 to 0.0002 M, concentration(NAD+) 0 to 0.00054 M, concentration(Methylglyoxal) 0.0046 M, Vmax 9.517e-06 mol s^-1 g^-1, concentration(unknown compound) 0.01 mg/ml
  - H2O + Methylglyoxal + NAD+ => Pyruvate + NADH + H+; tissue liver; rate law Michaelis-Menten; pH 8.5, 30 °C; concentration(unknown compound) 0.1 mg/ml, Vmax 3.833e-07 mol s^-1 g^-1, concentration(Methylglyoxal) 0.0046 M, concentration(NAD+) 3.4e-05 to 0.00052 M, Km(NAD+) 0.000188 M
  - H2O + Methylglyoxal + NAD+ => Pyruvate + H+ + NADH; tissue liver; rate law Michaelis-Menten; pH 8.5, 30 °C; Km(Methylglyoxal) 0.0045 M, concentration(unknown compound) 0.1 mg/ml, Vmax 5.367e-06 mol s^-1 g^-1, concentration(Methylglyoxal) 0.0008 to 0.004 M, concentration(NAD+) 0.00054 M
Ovis aries: 2-oxoaldehyde dehydrogenase (NAD+) (EC 1.2.1.23). Source: Some observations on the NADP+-linked oxidation of methylglyoxal catalysed by 2-Oxoaldehyde dehydrogenase (PMID 6014).
  - Methylglyoxal + H2O + NAD+ => H+ + NADH + Pyruvate; tissue liver; activated by L-2-Aminopropan-1-ol; rate law Michaelis-Menten; pH 9.3, 25 °C; concentration(L-2-Aminopropan-1-ol) 0.04 M, concentration(NAD+) 0 to 0.0005 M, Vmax 4e-06 mol s^-1 g^-1, concentration(unknown compound) 0.0333 mg/ml, Km(NAD+) 0.00011 M, concentration(Methylglyoxal) 0.005 M
  - Methylglyoxal + H2O + NAD+ => NADH + Pyruvate + H+; tissue liver; activated by L-2-Aminopropan-1-ol; rate law Michaelis-Menten; pH 9.3, 25 °C; concentration(unknown compound) 0.0333 mg/ml, concentration(L-2-Aminopropan-1-ol) 0.04 M, concentration(NAD+) 0.0005 M, Vmax 4.5e-06 mol s^-1 g^-1, Km(Methylglyoxal) 0.00208 M, concentration(Methylglyoxal) 0.0003 to 0.005 M
  - H2O + NAD+ + Methylglyoxal => Pyruvate + H+ + NADH; tissue liver; activated by L-2-Aminopropan-1-ol; rate law Michaelis-Menten; pH 9.3, 25 °C; Km(L-2-Aminopropan-1-ol) 0.005 M, concentration(NAD+) 0.0005 M, concentration(unknown compound) 0.0333 mg/ml, Vmax 4.667e-06 mol s^-1 g^-1, concentration(Methylglyoxal) 0.005 M, concentration(L-2-Aminopropan-1-ol) 0.01 to 0.16 M